POT1/ACD
Type: complex
Organism: Homo sapiens
Identifier: SIGNOR-C64
Members: ACD, POT1

Curated causal relations that act on it:
- ACD (Adrenocortical dysplasia protein homolog) is a component of POT1/ACD (complex).
  Evidence (PMID 17237768; Homo sapiens): We find that tpp1 and pot1 form a complex with telomeric dna that increases the activity and processivity of the human telomerase core enzyme.
- POT1 (Protection of telomeres protein 1) is a component of POT1/ACD (complex).
  Evidence (PMID 17237768; Homo sapiens): We find that tpp1 and pot1 form a complex with telomeric dna that increases the activity and processivity of the human telomerase core enzyme.